Diagram showing how HEP14 rejuvenates aged ovary by enhancing mitophagy via PKC-ERK1/2 pathway
HEP14 treatment improves ovarian function in aged mice through mitophagy enhancement and oxidative stress reduction. Liming Gui, et al. Commun Biol. 2025;8(NA). PMC12317044, F9

GCs Granulosa Cells, TCs Theca Cells, PrF Primordial Follicles, PF Primary Follicles, SF Secondary Follicles, AF Antral Follicles

Automatic matches of the figure's words to Mus musculus gene names (unchecked): Cyp19a1, am, Cat
